Organism: Escherichia coli O17:K52:H18 (strain UMN026 / ExPEC)

Sub-pathway: phosphatidylethanolamine from CDP-diacylglycerol
Step 2 of 2: Phosphatidylserine decarboxylase proenzyme, gene psd (ECUMN_4694), UniProt B7NG97, EC 4.1.1.65
  a 1,2-diacyl-sn-glycero-3-phospho-L-serine + H(+) = a 1,2-diacyl-sn-glycero-3-phosphoethanolamine + CO2 [RHEA:20828]
  Cofactors: pyruvate
  Location: Cell membrane; Peripheral membrane protein
  Evidence for the pathway: by sequence model

Pathway: phosphatidylethanolamine biosynthesis (phospholipid metabolism) in Escherichia coli O17:K52:H18 (strain UMN026 / ExPEC).
